Pathway figure: Increased signaling by the autism-related Engrailed-2 protein enhances dendritic branching and spine density, alters synaptic structural matching, and exaggerates protein synthesis
Paper: Increased signaling by the autism-related Engrailed-2 protein enhances dendritic branching and spine density, alters synaptic structural matching, and exaggerates protein synthesis. Asma Soltani, et al. PLoS One. 2017;12(8):e0181350. PMC5557355, F7
Possible Homo sapiens genes, matched automatically to the figure's text: EN2, MTOR, EN1

Caption: Coarse hypothetical scheme of the Engrailed signaling pathway in the normal and autistic brain. Engrailed proteins are known to be mainly expressed by GABA neuronal cells [], and to signal between cells upon secretion (reviewed in []). In normal conditions (black lines), low levels of endogenous secreted En1 (from GABA cell for instance) could participate to dendritogenesis (1), spinogenesis (2) (insert), and mTOR signaling (3) in neighbor glutamatergic neurons. In a pathological context, such as autism (red lines), a rise of En2 expression and secretion would generate additional effects, i.e. the increase in dendritic complexity of GABA cells (4), a decrease of clustered PSD95 (5), and the mispairing of glutamatergic synapses (6) (insert). Engrailed proteins require cellular internalization to be active, but functional priming at the cell membrane through an uncharacterized protein “R” is not excluded.
